Ac/N-end rule pathway

Organisms with evidence: Homo sapiens
Source: MetaCyc

Steps:
1. an N-terminal-L-methionyl-L-valyl-[protein] + H2O => an N-terminal L-valyl-[protein] + L-methionine (EC 3.4.11.18; RXN-17878)
   enzyme: methionine aminopeptidase [Homo sapiens], encoded by METAP2 (P50579); cofactors: Co2+; inhibited by O-(chloroacetylcarbamoyl)fumagillol, fumagillin, graphinone
2. acetyl-CoA + an N-terminal L-valyl-[protein] => an N-terminal Nα-acetyl-L-valyl-[protein] + coenzyme A + H+ (EC 2.3.1.255; RXN-17859)
   enzyme: N-terminal valine Nα-acetyltransferase [Homo sapiens], encoded by NAA15 (Q9BXJ9) + NAA10 (P41227)
3. an N-terminal-L-methionyl-glycyl-[protein] + H2O => an N-terminal glycyl-[protein] + L-methionine (EC 3.4.11.18; RXN-17875)
   enzyme: methionine aminopeptidase [Homo sapiens], encoded by METAP1 (P53582), METAP2 (P50579); cofactors: Co2+
4. acetyl-CoA + an N-terminal glycyl-[protein] => an N-terminal Nα-acetyl-glycyl-[protein] + coenzyme A + H+ (EC 2.3.1.255; RXN-17862)
   enzyme: N-terminal glycine Nα-acetyltransferase [Homo sapiens], encoded by NAA15 (Q9BXJ9) + NAA10 (P41227)
5. an N-terminal-L-methionyl-L-cysteinyl-[protein] + H2O => an N-terminal L-cysteinyl-[protein] + L-methionine (EC 3.4.11.18; RXN-17874)
   enzyme: methionine aminopeptidase [Homo sapiens], encoded by METAP2 (P50579), METAP1 (P53582); cofactors: Co2+
6. acetyl-CoA + an N-terminal L-cysteinyl-[protein] => an N-terminal Nα-acetyl-L-cysteinyl-[protein] + coenzyme A + H+ (EC 2.3.1.255; RXN-17861)
   enzyme: N-terminal cysteine Nα-acetyltransferase [Homo sapiens], encoded by NAA15 (Q9BXJ9) + NAA10 (P41227)
7. an N-terminal-L-methionyl-L-threonyl-[protein] + H2O => an N-terminal L-threonyl-[protein] + L-methionine (EC 3.4.11.18; RXN-17877)
   enzyme: methionine aminopeptidase [Homo sapiens], encoded by METAP2 (P50579); cofactors: Co2+
8. acetyl-CoA + an N-terminal L-threonyl-[protein] => an N-terminal Nα-acetyl-L-threonyl-[protein] + coenzyme A + H+ (EC 2.3.1.255; RXN-17864)
   enzyme: N-terminal threonine Nα-acetyltransferase [Homo sapiens], encoded by NAA15 (Q9BXJ9) + NAA10 (P41227)
9. an N-terminal-L-methionyl-L-alanyl-[protein] + H2O => an N-terminal L-alanyl-[protein] + L-methionine (EC 3.4.11.18; RXN-17873)
   enzyme: methionine aminopeptidase [Homo sapiens], encoded by METAP2 (P50579), METAP1 (P53582); cofactors: Co2+
10. acetyl-CoA + an N-terminal L-alanyl-[protein] => an N-terminal N-acetyl-L-alanyl-[protein] + coenzyme A + H+ (EC 2.3.1.255; RXN-17860)
   enzyme: N-terminal alanine Nα-acetyltransferase [Homo sapiens], encoded by NAA15 (Q9BXJ9) + NAA10 (P41227)
11. an N-terminal-L-methionyl-L-seryl-[protein] + H2O => an N-terminal L-seryl-[protein] + L-methionine (EC 3.4.11.18; RXN-17876)
   enzyme: methionine aminopeptidase [Homo sapiens], encoded by METAP1 (P53582), METAP2 (P50579); cofactors: Co2+
12. acetyl-CoA + an N-terminal L-seryl-[protein] => an N-terminal Nα-acetyl-L-seryl-[protein] + coenzyme A + H+ (EC 2.3.1.255; RXN-17863)
   enzyme: N-terminal serine Nα-acetyltransferase [Homo sapiens], encoded by NAA15 (Q9BXJ9) + NAA10 (P41227)
13. an N-terminal-L-methionyl-L-asparaginyl-[protein] + acetyl-CoA => an N-terminal-Nα-acetyl-L-methionyl-L-asparaginyl-[protein] + coenzyme A + H+ (EC 2.3.1.254; RXN-17850)
   enzyme: N-terminal methionine Nα-acetyltransferase [Homo sapiens], encoded by NAA25 (Q14CX7) + NAA20 (P61599)
14. an N-terminal-L-methionyl-L-glutaminyl-[protein] + acetyl-CoA => an N-terminal Nα-acetyl-L-methionyl-L-glutaminyl-[protein] + coenzyme A + H+ (EC 2.3.1.254; RXN-17851)
   enzyme: N-terminal methionine Nα-acetyltransferase [Homo sapiens], encoded by NAA25 (Q14CX7) + NAA20 (P61599)
15. an N-terminal-L-methionyl-L-aspartyl-[protein] + acetyl-CoA => an N-terminal-Nα-acetyl-L-methionyl-L-aspartyl-[protein] + coenzyme A + H+ (EC 2.3.1.254; RXN-17852)
   enzyme: N-terminal methionine Nα-acetyltransferase [Homo sapiens], encoded by NAA25 (Q14CX7) + NAA20 (P61599)
16. an N-terminal-L-methionyl-L-glutamyl-[protein] + acetyl-CoA => an N-terminal Nα-acetyl-L-methionyl-L-glutamyl-[protein] + coenzyme A + H+ (EC 2.3.1.254; RXN-17853)
   enzyme: N-terminal methionine Nα-acetyltransferase [Homo sapiens], encoded by NAA25 (Q14CX7) + NAA20 (P61599)
17. acetyl-CoA + an N-terminal-L-methionyl-L-leucyl-[protein] => an N-terminal Nα-acetyl-L-methionyl-L-leucyl-[protein] + coenzyme A + H+ (EC 2.3.1.256, 2.3.1.258; RXN-17854)
   enzyme: N-terminal methionine Nα-acetyltransferase [Homo sapiens], encoded by NAA38 (Q9BRA0) + NAA35 (Q5VZE5) + NAA30 (Q147X3)
   enzyme: N-terminal L-methionine Nα-acetyltransferase [Homo sapiens], encoded by NAA50 (Q9GZZ1)
18. acetyl-CoA + an N-terminal-L-methionyl-L-isoleucyl-[protein] => an N-terminal Nα-acetyl-L-methionyl-L-isoleucyl-[protein] + coenzyme A + H+ (EC 2.3.1.256; RXN-17855)
   enzyme: N-terminal methionine Nα-acetyltransferase [Homo sapiens], encoded by NAA38 (Q9BRA0) + NAA35 (Q5VZE5) + NAA30 (Q147X3)
19. acetyl-CoA + an N-terminal-L-methionyl-L-phenylalanyl-[protein] => an N-terminal Nα-acetyl-L-methionyl-L-phenylalanyl-[protein] + coenzyme A + H+ (EC 2.3.1.258, 2.3.1.256; RXN-17856)
   enzyme: N-terminal L-methionine Nα-acetyltransferase [Homo sapiens], encoded by NAA50 (Q9GZZ1)
   enzyme: N-terminal methionine Nα-acetyltransferase [Homo sapiens], encoded by NAA38 (Q9BRA0) + NAA35 (Q5VZE5) + NAA30 (Q147X3)
20. acetyl-CoA + an N-terminal-L-methionyl-L-tryptophyl-[protein] => an N-terminal Nα-acetyl-L-methionyl-L-tryptophyl-[protein] + coenzyme A + H+ (EC 2.3.1.256; RXN-17857)
   enzyme: N-terminal methionine Nα-acetyltransferase [Homo sapiens], encoded by NAA38 (Q9BRA0) + NAA35 (Q5VZE5) + NAA30 (Q147X3)
21. acetyl-CoA + an N-terminal-L-methionyl-L-tyrosyl-[protein] => an N-terminal Nα-acetyl-L-methionyl-L-tyrosyl-[protein] + coenzyme A + H+ (EC 2.3.1.258, 2.3.1.256; RXN-17858)
   enzyme: N-terminal L-methionine Nα-acetyltransferase [Homo sapiens], encoded by NAA38 (Q9BRA0) + NAA35 (Q5VZE5) + NAA30 (Q147X3), NAA50 (Q9GZZ1)

Genes (10): METAP2, NAA15, NAA10, METAP1, NAA25, NAA20, NAA38, NAA35, NAA30, NAA50

Identifier: PWY-7800
Synonyms: N-Terminal acetylation-targeted N-End Rule pathway
Pathway class: Metabolic Clusters; Protein Modification
Linked pathways: an N-terminal Nα-acetyl-L-methionyl-L-tyrosyl-[protein] -> recognition by DOA10-type E3 ubiquitin transferase; an N-terminal Nα-acetyl-L-methionyl-L-tryptophyl-[protein] -> recognition by DOA10-type E3 ubiquitin transferase; an N-terminal Nα-acetyl-L-methionyl-L-phenylalanyl-[protein] -> recognition by DOA10-type E3 ubiquitin transferase; an N-terminal Nα-acetyl-L-methionyl-L-isoleucyl-[protein] -> recognition by DOA10-type E3 ubiquitin transferase; an N-terminal Nα-acetyl-L-methionyl-L-leucyl-[protein] -> recognition by DOA10-type E3 ubiquitin transferase; an N-terminal Nα-acetyl-L-methionyl-L-glutamyl-[protein] -> recognition by DOA10-type E3 ubiquitin transferase; an N-terminal-Nα-acetyl-L-methionyl-L-aspartyl-[protein] -> recognition by DOA10-type E3 ubiquitin transferase; an N-terminal Nα-acetyl-L-methionyl-L-glutaminyl-[protein] -> recognition by DOA10-type E3 ubiquitin transferase; an N-terminal-Nα-acetyl-L-methionyl-L-asparaginyl-[protein] -> recognition by DOA10-type E3 ubiquitin transferase; an N-terminal Nα-acetyl-L-valyl-[protein] -> recognition by DOA10-type E3 ubiquitin transferase; an N-terminal Nα-acetyl-L-threonyl-[protein] -> recognition by DOA10-type E3 ubiquitin transferase; an N-terminal Nα-acetyl-L-seryl-[protein] -> recognition by DOA10-type E3 ubiquitin transferase; an N-terminal Nα-acetyl-glycyl-[protein] -> recognition by DOA10-type E3 ubiquitin transferase; an N-terminal Nα-acetyl-L-cysteinyl-[protein] -> recognition by DOA10-type E3 ubiquitin transferase; an N-terminal N-acetyl-L-alanyl-[protein] -> recognition by DOA10-type E3 ubiquitin transferase
Expected taxonomic range: Eukaryota
